Pathway: CMP-3-deoxy-D-manno-octulosonate biosynthesis
Organism: Chlamydia pneumoniae (Chlamydophila pneumoniae)

Class: Nucleotide-sugar biosynthesis

Sub-pathway: CMP-3-deoxy-D-manno-octulosonate from 3-deoxy-D-manno-octulosonate and CTP
Step 1 of 1: 3-deoxy-manno-octulosonate cytidylyltransferase, gene kdsB (CPn_0235), UniProt Q9Z8U9, EC 2.7.7.38
  3-deoxy-alpha-D-manno-oct-2-ulosonate + CTP = CMP-3-deoxy-beta-D-manno-octulosonate + diphosphate [RHEA:23448]
  Location: Cytoplasm
  Function: Activates KDO (a required 8-carbon sugar) for incorporation into bacterial lipopolysaccharide in Gram-negative bacteria.
  Evidence for the pathway: by sequence model
